A human gene variant entry

[Variations]
mutations; OmimVar: 120810

[Networks]
Complement cascade (nt06513)

[Diseases]
Classic complement pathway component defects (H00102)

The variant described above: C4A mutation
KEGG variant 720v1, Homo sapiens
Type: Loss of function
Gene: C4A  complement C4-A isoform 1 preproprotein

[References]
Braun L et al. Null alleles of human complement C4. Evidence for pseudogenes at the C4A locus and for gene conversion at the C4B locus. J Exp Med 171:129-40 (1990) PMID:2295875
Boteva L et al. Genetically determined partial complement C4 deficiency states are not independent risk factors for SLE in UK and Spanish populations. Am J Hum Genet 90:445-56 (2012) doi:10.1016/j.ajhg.2012.01.012
